L-valine biosynthesis in Ruegeria pomeroyi (strain ATCC 700808 / DSM 15171 / DSS-3) (Silicibacter pomeroyi)

Class: Amino-acid biosynthesis

Sub-pathway: L-valine from pyruvate
Step 2 of 4: Ketol-acid reductoisomerase (NADP(+)), gene ilvC (SPO1366), UniProt Q5LTP7, EC 1.1.1.86
  (2R)-2,3-dihydroxy-3-methylbutanoate + NADP(+) = (2S)-2-acetolactate + NADPH + H(+) [RHEA:22068]
  (2R,3R)-2,3-dihydroxy-3-methylpentanoate + NADP(+) = (S)-2-ethyl-2-hydroxy-3-oxobutanoate + NADPH + H(+) [RHEA:13493]
  Cofactors: Mg(2+)
  Evidence for the pathway: by sequence model
Step 3 of 4: Dihydroxy-acid dehydratase, gene ilvD (SPO3314), UniProt Q5LN98, EC 4.2.1.9
  (2R)-2,3-dihydroxy-3-methylbutanoate => 3-methyl-2-oxobutanoate + H2O [RHEA:24809]
  (2R,3R)-2,3-dihydroxy-3-methylpentanoate => (S)-3-methyl-2-oxopentanoate + H2O [RHEA:27694]
  Cofactors: [2Fe-2S] cluster, Mg(2+)
  Evidence for the pathway: by sequence model
